Monoethylglycinexylidide
KEGG compound C16561

## Properties
  Formula: C12H18N2O
  Exact mass: 206.1419
  Mol weight: 206.2841

## Reactions
  Lidocaine <=> Monoethylglycinexylidide (R08293, EC 1.14.14.1, 1.14.14.-)
  Monoethylglycinexylidide + H2O <=> 2,6-Dimethylaniline + N-Ethylglycine (R08295, EC 3.1.1.1)
  Monoethylglycinexylidide <=> Glycinexylidide (R08296)
  Monoethylglycinexylidide <=> 3-Hydroxymonoethylglycinexylidide (R08298)

## Pathways
  Drug metabolism - cytochrome P450 (map00982)

## Cross-references
  CAS: 7728-40-7
  PubChem: 51090890
  ChEBI: 222828
  NIKKAJI: J55.345J
